# nitrogenase iron protein NifH
KEGG ortholog K02588
Symbol: nifH

Reactions catalysed:
  16 ATP + Nitrogen + 8 Reduced ferredoxin + 8 H+ + 16 H2O <=> 16 Orthophosphate + 16 ADP + 8 Oxidized ferredoxin + 2 Ammonia + Hydrogen (R05185)
  Acetylene + Reduced ferredoxin + 2 H+ + ATP + H2O <=> Ethylene + Oxidized ferredoxin + ADP + Orthophosphate (R05496)

Pathways:
  Chloroalkane and chloroalkene degradation (map00625)
  Nitrogen metabolism (map00910)
  Metabolic pathways (map01100)
  Microbial metabolism in diverse environments (map01120)
  Nitrogen cycle (map01310)

Modules:
  Nitrogen fixation, nitrogen => ammonia (M00175)
  Nitrogen cycle (M01069)

Cross-references:
  COG: COG1348
  GO: 0016163

References:
  Joerger RD et al. Nucleotide sequence and mutational analysis of the structural genes (anfHDGK) for the second alternative nitrogenase from Azotobacter vinelandii. J Bacteriol 171:1075-86 (1989) PMID:2644222
  Ininbergs K et al. Composition and diversity of nifH genes of nitrogen-fixing cyanobacteria associated with boreal forest feather mosses. New Phytol 192:507-17 (2011) doi:10.1111/j.1469-8137.2011.03809.x
